Calcium-independent microtubule-dependent pathway is required for FcɛRI-mediated degranulation in mast cells
FcɛRI-mediated mast cell degranulation requires calcium-independent microtubule-dependent translocation of granules to the plasma membrane. Keigo Nishida, et al. J Cell Biol. 2005 Jul 4;170(1):115-126. PMC2171390, F7

Calcium-independent microtubule-dependent pathway is required for FcɛRI-mediated degranulation in mast cells. The FcɛRI-mediated signaling pathway can be dissected into calcium-dependent and calcium-independent pathways. The calcium-independent pathway is critical for microtubule-dependent translocation of granules to the plasma membrane, and this pathway is regulated by Fyn/Gab2/RhoA signaling.

Text mining of the figure suggests these Homo sapiens genes: LYN, FYN, GAB2, RHOA, SNAR-E
